A biochemical reaction

## Equation
Dihydrogeranylgeranyl diphosphate + NADPH + H+ <=> Tetrahydrogeranylgeranyl diphosphate + NADP+

## Compounds
* NADPH (C00005, C21H30N7O17P3)
* NADP+ (C00006, C21H29N7O17P3)
* H+ (C00080, H)
* Dihydrogeranylgeranyl diphosphate (C17439, C20H38O7P2)
* Tetrahydrogeranylgeranyl diphosphate (C17440, C20H40O7P2)

## Substrate-product pairs
* NADPH / NADP+ (RC00001)
* Dihydrogeranylgeranyl diphosphate / Tetrahydrogeranylgeranyl diphosphate (RC00212)

This reaction is tetrahydrogeranylgeranyl-diphosphate:NADP+ oxidoreductase.
KEGG reaction R08755

## Enzymes
* (EC 1.3.1.-)

## Orthologs
* geranylgeranyl diphosphate/geranylgeranyl-bacteriochlorophyllide a reductase (chlP, bchP, K10960): Arabidopsis AT1G74470
